# naproxcinod
Type: synthetic organic

Targets:
COX-1 [PTGS1] (inhibitor, inhibition; human; PMID 19392579)
COX-2 [PTGS2] (inhibitor, inhibition; human; PMID 19392579)